A compound

Properties:
- Formula: C25H32ClN5O2
- Exact mass: 469.2245
- Mol weight: 470.00

This compound is Nefazodone.
KEGG compound C07256

Comment:
- Same as: D08257

Cross-references:
- CAS: 83366-66-9
- PubChem: 9465
- ChEBI: 7494
- NIKKAJI: J33.097C
